Reaction: UDP + 4-(indol-3-yl)butanoyl-beta-D-glucose = UDP-alpha-D-glucose + (indol-3-yl)butanoate
Mass and charge balanced.

The same reaction in each source database:
- MetaCyc: UDP-alpha-D-glucose + 4-(indol-3-yl)butanoate => 4-(indol-3-yl)butanoyl-beta-D-glucose + UDP
- Rhea: (indol-3-yl)butanoate + UDP-alpha-D-glucose = 4-(indol-3-yl)butanoyl-beta-D-glucose + UDP
- ModelSEED: H+ + Indolebutyric acid + UDP-GLUCOSE = UDP + IBA-Glc
- ModelSEED: UDP-glucose + H+ + Indolebutyric acid = UDP + IBA-Glc

Names: RXN-11655.c; RXN-11655.c.metaexp.CPD-12575
EC numbers: 2.4.1; 2.4.1.-
Source identifiers: MetaCyc RXN-11655, Rhea 62708, ModelSEED rxn22022, ModelSEED rxn37085
MetaNetX MNXR143812
